Organism: Bacillus pumilus SAFR-032
Source: RegPrecise 3
Regulator type: Transcription factor
Regulation mode: activator
Size: 2 genes in 1 operons
Method: comparative genomics reconstruction; positions are relative to the first gene's start codon

Regulated operons:
Operon bceA-bceB
  Site: TGTGAC-(5)-TGTCAC at -110 (score 7.9)
  bceA (BPUM_2594): ABC transporter involved in bacitracin resistance (ATP-binding protein)
  bceB (BPUM_2595): ABC transporter involved in bacitracin resistance (permease)

Regulon: BceR regulon
Biological process: Bacitracin resistance
Effector: BceS, sensor histidine kinase (bacitracin)
Regulator family: OmpR
Regulator locus tag: BPUM_2592
Regulog: BceR - Bacillales
